MNXR176455: RXN-12579.c

Reaction: all-trans-retinol + a long-chain fatty acid = Dietary-retinyl-esters + H2O
Not balanced or not checked.
EC numbers: 3.1.1.3 (triacylglycerol lipase)

The same reaction in each source database:
- ModelSEED rxn23016 (RXN-12579.c): H2O + Dietary-retinyl-esters = H+ + Retinol + Long-Chain-Fatty-Acids
